# Tyrosine Kinase
Organism: Homo sapiens
Source: Adhesome, mainclass

Members (10):
- ABL1, CSK, FYN, INSR, LYN, PTK2, PTK2B, SRC, SYK, TESK1